Text mining of the figure suggests these Homo sapiens genes: TOLLIP, TRAF6, MYD88

Caption: Positive and negative regulatory events in shrimp Toll pathways. Positive regulation of the shrimp Toll pathway can amplify signaling cascades to rapidly limit and clear invading pathogens. In microbial recognition, intracellular signaling leads to activation of Dorsal, which in turn induces the transcription of a microRNA gene, miR1959. MiR1959 can target the mRNA of Cactus, an inhibitor of Dorsal, resulting in reduced Cactus protein levels, which leads to the up-regulation of Dorsal activity to boost some effectors, such as AMP expression against invading microbes. On the other hand, the activation of the Toll pathway must be controlled and inhibited to ensure a properly timed and adjusted response. Along with the clearing of invading pathogens, the gradually increased Cactus leads to the inhibition of Dorsal activity by their direct interaction, which establishes a negative-feedback loop to abate NF-κB pathway signaling to avoid the sustained activation of this pathway. In addition, there multiple negative regulators have been identified—including Tollip, SARM, FliI, and β-Arrestin—that modulate the Toll pathway in different ways.
Paper: The Two NF-κB Pathways Regulating Bacterial and WSSV Infection of Shrimp. Chaozheng Li, et al. Front Immunol. 2019;10:1785. PMC6683665, F3
Pathway figure: Positive and negative regulatory events in shrimp Toll pathways
